Type: protein
Organism: Homo sapiens

Targets:
1. [this protein] down-regulates the activity of SIRT2 by binding. PMID 14522900
2. [this protein] increases the expression of BAX by transcriptional regulation (indirect). PMID 15662138
3. [this protein] increases the expression of CASP3 by transcriptional regulation (indirect). PMID 15662138
4. [this protein] increases the expression of CDKN1A by transcriptional regulation (indirect). PMID 14522900
5. [this protein] increases the expression of TP53 by transcriptional regulation (indirect). PMID 15662138
6. [this protein] represses the expression of AFP by transcriptional regulation (indirect). PMID 14522900

Regulator: ING1
Identifier: Q9UK53
Protein name: Inhibitor of growth protein 1